A biochemical reaction

Equation
1-Palmitoylglycerol 3-phosphate + NADP+ <=> Palmitoylglycerone phosphate + NADPH + H+

Compounds
  NADPH (C00005, C21H30N7O17P3)
  NADP+ (C00006, C21H29N7O17P3)
  H+ (C00080, H)
  Palmitoylglycerone phosphate (C01192, C19H37O7P)
  1-Palmitoylglycerol 3-phosphate (C04036, C19H39O7P)

Substrate-product pairs
  NADPH / NADP+ (RC00001)
  Palmitoylglycerone phosphate / 1-Palmitoylglycerol 3-phosphate (RC00029)

Name of this reaction: 1-palmitoylglycerol-3-phosphate:NADP+ oxidoreductase
KEGG reaction R03357

Enzymes
  acylglycerone-phosphate reductase (EC 1.1.1.101)

Cross-references
  RHEA: 17344
